A KEGG ortholog group

The ortholog described above: small nucleolar RNA SNORA84
KEGG ortholog K27151
Symbol: SNORA84

## Genes in model organisms
* Homo sapiens (human): SNORA84
* Mus musculus (house mouse): Gm25394, Gm25989, Gm23513
* Rattus norvegicus (rat): 120098012
